EHD3 (SGD:S000002443)
Organism: Saccharomyces cerevisiae S288C
Type: Gene Ontology causal activity model

Annotated activities:
- EHD3 has 3-hydroxyisobutyryl-CoA hydrolase activity [direct assay: PMID 12697341]
- EHD3 acts in mitochondrial translation [curator inference: PMID 28154081]
- EHD3 has structural constituent of ribosome [direct assay: PMID 28154081]
Other statements:
- EHD3 (located in mitochondrion) [direct assay: PMID 17054397]
- EHD3 (part of mitochondrial small ribosomal subunit) [direct assay: PMID 28154081]